# Thyrotropin-releasing hormone
KEGG compound C03958
Also called: TRH; Protirelin; Thyroliberin

Properties
- Formula: C16H22N6O4
- Exact mass: 362.1703
- Mol weight: 362.38
- Sequence: Glp His Pro-NH2
- Type: Peptide
- Organism: Homo sapiens

Classification
- Compounds with biological roles > Hormones and transmitters > Peptide hormones > Thyrotropin-releasing hormone
- Bioactive peptides > Hypothalamic hormones > Thyrotropin-releasing hormone

Comment
- Same as: D00176

Cross-references
- CAS: 24305-27-9
- PubChem: 6679
- NIKKAJI: J3.473H
